CEMIP affects the PI3K/AKT, EGFR, and Wnt/B‐catenin signaling pathways, which contribute to cancer progression by promoting cancer cell growth, angiogenesis, and proliferation, while also inhibiting cell death
The crucial role of CEMIP in cancer metastasis: Mechanistic insights and clinical implications. Yeo Gyeong Ko, et al. FASEB J. 2025 Jan 06;39(1). PMC11701794, F2

CEMIP affects the PI3K/AKT, EGFR, and Wnt/β‐catenin signaling pathways, which contribute to cancer progression by promoting cancer cell growth, angiogenesis, and proliferation, while also inhibiting cell death.18, 43 CEMIP inhibits semaphorin 3A‐ and plexin A2‐dependent apoptosis, activates the RAS/MEK1/ERK1/2 pathway, and promotes EMT.14 CEMIP also activates the ITPR3/CaMK2/NRF2/SLC7A11 pathway, allowing cancer cells to escape ferroptosis.40 CEMIP enhances PI3K activity, leading to Akt phosphorylation, which in turn promotes cell growth, enhances protein synthesis, and prevents cell apoptosis.16, 35 This image was created with BioRender (https://biorender.com/)

Candidate Homo sapiens genes, from OCR of the figure and alias matching: ITPR3, CEMIP, SLC7A11, SEMA3A, EGFR, ASCL2, PPARD
